Nortriptyline
Mus musculus, Comparative Toxicogenomics Database, MeSH D009661

Nortriptyline results in decreased activity of protein:
- Casp3 (PMID 17686041)

Nortriptyline results in decreased secretion of protein:
- Cycs (PMID 17686041)

Interactions in context:
- ABCB1A protein results in increased transport of Nortriptyline (PMID 10700657)
- ABCB1A protein results in increased transport of Nortriptyline metabolite (PMID 10700657)

Effects on cell and tissue processes:
- Nortriptyline results in decreased apoptotic process, in Cell Line, Transformed (PMID 17686041)
- Nortriptyline results in decreased cell death, in Motor Neurons (PMID 17686041)
- Nortriptyline results in decreased cell death, in Anterior Horn Cells (PMID 17686041)
- Nortriptyline results in decreased cell death, in Cerebral Cortex, Neurons, Cells, Cultured (PMID 18174477)
- Nortriptyline inhibits the reaction [INS protein results in increased establishment of protein localization to plasma membrane], in 3T3-L1 Cells (PMID 30591588)
- Nortriptyline inhibits the reaction [[INS protein results in increased establishment of protein localization to plasma membrane] which affects the localization of SLC2A4 protein], in 3T3-L1 Cells (PMID 30591588)
- Nortriptyline results in increased regulation of mitochondrial membrane potential (PMID 17686041)
- Nortriptyline results in increased regulation of mitochondrial membrane potential, in Cerebral Cortex, Neurons, Cells, Cultured (PMID 18174477)
